ethyl tert-butyl ether
Danio rerio, Comparative Toxicogenomics Database, MeSH C098546

Ethyl tert-butyl ether results in decreased expression of mRNA:
- mmp9, wnt3a (PMID 22609741)

Effects on cell and tissue processes:
- ethyl tert-butyl ether affects developmental process, in Embryonic Structures (PMID 22609741)
